Tyrocidine
KEGG compound C12041

## Properties
Formula: C66H87N13O13
Exact mass: 1269.6546
Mol weight: 1270.47
Sequence: 0 D-Phe  1 Pro  2 Phe  3 D-Phe  4 Asn  5 Gln  6 Tyr  7 Val  8 Orn 9 Leu  (Cyclization: 0-9)
Type: NRP
Organism: Brevibacillus parabrevis
Gene: 0 tycA [UP:P09095]; 1-3 tycB [UP:O30408]; 4-9 tycC [UP:O30409]

## Pathways
Nonribosomal peptide structures (map01054)

## Cross-references
CAS: 8011-61-8
PubChem: 14196
ChEBI: 29701 71947
J-GLOBAL: J14.834B
